Reaction: 2-oxoglutarate + (S)-(2,4-dichlorophenoxy)propanoate + O2 = CO2 + pyruvate + succinate + 2,4-dichlorophenol
Mass and charge balanced.
Compounds:
- 2-oxoglutarate (MNXM1368744; chebi:16810), C5H4O5, charge -2, SMILES O=C([O-])CCC(=O)C(=O)[O-]
- (S)-(2,4-dichlorophenoxy)propanoate (MNXM146333; chebi:75287), C9H7Cl2O3, charge -1, SMILES C[C@H](OC1=C(Cl)C=C(Cl)C=C1)C(=O)[O-]
- O2 (MNXM735438; chebi:15379), O2, charge 0, SMILES O=O
- CO2 (MNXM13; chebi:16526), CO2, charge 0, SMILES O=C=O
- pyruvate (MNXM23; chebi:15361), C3H3O3, charge -1, SMILES CC(=O)C(=O)[O-]
- succinate (MNXM25; chebi:30031), C4H4O4, charge -2, SMILES O=C([O-])CCC(=O)[O-]
- 2,4-dichlorophenol (MNXM2600; chebi:16738), C6H4Cl2O, charge 0, SMILES OC1=C(Cl)C=C(Cl)C=C1

The same reaction in each source database:
- KEGG: (S)-(2,4-Dichlorophenoxy)propanoate + 2-Oxoglutarate + Oxygen <=> 2,4-Dichlorophenol + Pyruvate + Succinate + CO2
- MetaCyc: (S)-dichlorprop + 2-oxoglutarate + dioxygen => 2,4-dichlorophenol + pyruvate + succinate + CO2
- Rhea: (S)-(2,4-dichlorophenoxy)propanoate + 2-oxoglutarate + O2 = 2,4-dichlorophenol + pyruvate + succinate + CO2
- ModelSEED: O2 + 2-Oxoglutarate + (S)-(2,4-Dichlorophenoxy)propanoate = CO2 + Pyruvate + Succinate + 2,4-Dichlorophenol

Names: (S)-2-(4-chloro-2-dichlorophenoxy)propanoate,2-oxoglutarate:oxygen oxidoreductase (pyruvate-forming); (S)-dichlorprop dioxygenase (2-oxoglutarate)
EC numbers: 1.14.11.43 ((S)-dichlorprop dioxygenase (2-oxoglutarate))
Source identifiers: KEGG R10487, MetaCyc RXN-14821, Rhea 37827, ModelSEED rxn40274
MetaNetX MNXR113825
